Regulon: adaA regulon
Organism: Bacillus subtilis 168
Source: SubtiWiki
trigger enzyme
Regulator gene: methylphosphotriester-DNA alkyltransferase and transcriptional regulator (AraC/XylS family)
Function: adaptive response to alkylative DNA damage
Locus: BSU_01810

Activated targets (3):
- alkA (BSU_01800), DNA-3-methyladenine glycosylase
Operon adaA-adaB
  - adaA (BSU_01810), trigger enzyme
  - adaB (BSU_01820), O6-methylguanine-DNA methyltransferase
